Possible Homo sapiens genes, matched automatically to the figure's text: CRP, RHO, RAC1, CAV1, NOS3

Caption: Molecules and pathways involved in the effect of statins on NO production by endothelial cells. : Molecule has become unavailable or inactivate or the signaling pathway is suppressed, : Increase or decrease in the amount, : Molecule is activated. GGPP: geranylgeranyl pyrophosphate, ROCK: Rho-associated protein kinase, PI3k: Phosphoinositide 3-kinase, Akt: Protein kinase B, AMPK: AMP-activated protein kinase, miR: micro RNA, HO-1: Heme oxygenase 1, BH4: tetrahydrobiopterin, Nox: NADPH oxidase, Cav-1: caveolin-1, GTPCH: guanosine-5-triphosphate cyclohydrolase, CRP: C reactive protein, NO: nitric oxide, eNOS: endothelial NO synthase, ROS: reactive oxygen species. It is noteworthy that Rac1 is actually a downstream signal for GGPP and the statin-mediated inactivation of GGPP reduces Rac1 level but as statins exert a direct inductive effect on Rac1, the up-regulation of Rac1 and its downstream signaling are shown separately here.
Paper: Statin-Induced Nitric Oxide Signaling: Mechanisms and Therapeutic Implications. Armita Mahdavi Gorabi, et al. J Clin Med. 2019 Dec;8(12):2051. PMC6947613, Figure 1
Pathway figure: Molecules and pathways involved in the effect of statins on NO production by endothelial cells
